Pyrimidine metabolism (salvage)

Organism: Cryptosporidium muris RN66
Source: Library of Apicomplexan Metabolic Pathways (LAMP)

The apicomplexans Toxoplasma gondii and Plasmodium falciparum can synthesise pyrimidine de novo from aspartate and glutamine. The Cryptosporidium species cannot synthesise pyrimidines de novo and salvages it from host. T. gondii also possess the salvage mechanisms in addition to de novo synthesis, whereas P. falciparum does not possess salvaging ability. All the six enzymes leading to de novo biosynthesis of UMP present in P. falciparum and T. gondii are absent in Cryptosporidium species.
There are three important pyrimidine salvage enzymes in Cryptosporidia. They are thymidine kinase (TK), a monofunctional uracil phosphoribosyltransferase (UPRT) enzyme and a bifunctional UPRT-uridine kinase (UK) enzyme. Of these the bifunctional UPRT-UK and thymidine kinase enzymes are absent in T. gondii and Neospora caninum, whereas all three salvage enzymes are absent in P. falciparum. The enzyme CTP synthase is present in all apicomplexans and is the only enzyme involved in the conversion of uridine to cytidine nucleotides. The enzyme cytidine deaminase present in both P. falciparum and T. gondii is absent in Cryptosporidia. Another salvage enzyme dCMP deaminase present in T.gondii and absent in P. falciparum is also present in Cryptosporidia. Pyrimidine (uridine) phosphorylase present in Toxoplasma is absent in both Plasmodia and Cryptosporidia. There are biochemical evidences for the expression of active thymidine kinase and uridine kinase enzymes. The presence of active TK was confirmed in Cryptosporidium parvum with bromodeoxyuridine incorporation [1]. Pronounced effects in parasite development seen with nucleoside analogs such as cytosine-arabinoside suggests the activity of uridine kinase [2].

Sources and fates of metabolites:
- substrate Uridine/Cytidine, from Host
- product UTP/CTP, used in Transcription, Many metabolic pathways
- substrate Uracil, from Host
- product dTTP/dCTP, used in DNA replication
- substrate Thymidine, from Host
- substrate Glutamine, from Glutamate metabolism
- product Glutamate, used in Glutamate metabolism
- substrate Methylene-THF, from Recycling of folate
- product DHF, used in Recycling of folate

Enzymes:
- Ribonucleotide reductase; EC Number: 1.17.4.1; Gene id: CMU_007940
- Ribonucleotide reductase; EC Number: 1.17.4.1; Gene id: CMU_027540
- TRX reductase; EC Number: 1.8.1.9; Gene id: CMU_002600
- Thymidylate synthetase; EC Number: 2.1.1.45; Gene id: CMU_010300
- Uracil phosphoribosyltransferase; EC Number: 2.4.2.9; Gene id: CMU_036650
- Bifunctional uracil phosphoribosyltransferase/uridine kinase; EC Number: 2.4.2.9; 2.7.1.48; Gene id: CMU_026840
- Thymidine kinase; EC Number: 2.7.1.21; Gene id: CMU_038700
- Cytidylate kinase; EC Number: 2.7.4.14; Gene id: CMU_029940
- Nucleoside-diphosphate kinase; EC Number: 2.7.4.6; Gene id: CMU_016590
- Nucleoside-diphosphate kinase; EC Number: 2.7.4.6; Gene id: CMU_040410
- dTMP kinase; EC Number: 2.7.4.9; Gene id: CMU_010930
- UTP-glucose-1-P uridylyltransferase; EC Number: 2.7.7.9; Gene id: CMU_012960
- UTP-glucose-1-P uridylyltransferase; EC Number: 2.7.7.9; Gene id: CMU_033870
- 5'-nucleotidase; EC Number: 3.1.3.5; Gene id: CMU_015700
- dCMP deaminase; EC Number: 3.5.4.12; Gene id: CMU_005200
- Nucleoside-triphosphate pyrophosphatase; EC Number: 3.6.1.19; Gene id: CMU_001950
- dUTP diphosphatase; EC Number: 3.6.1.23; Gene id: CMU_019310
- CTP synthase; EC Number: 6.3.4.2; Gene id: CMU_040120
